A compound

## Properties
  Formula: C16H29OSR

## Reactions
  Hexadecanoyl-[acp] + 2 Reduced ferredoxin + Oxygen + 2 H+ <=> this compound + 2 Oxidized ferredoxin + 2 H2O (R11109, EC 1.14.19.26)

## Classification
  Lipids > FA  Fatty acyls > FA07 Fatty esters > FA0706 Fatty acyl ACPs

The compound described above: (6Z)-Hexadec-6-enoyl-[acyl-carrier protein]
KEGG compound C21115
Also called: Delta6-Hexadecenoyl-[acyl-carrier protein]; Sapienoyl-[acyl-carrier-protein]

## Cross-references
  PubChem: 312642084
